Organism: Homo sapiens
Source: CORUM
Cell line: human primary CD4+CD25+ T cells
Purification: coimmunoprecipitation; western blot
Reference: PMID 17360565

Subunits (3):
- FOXP3 (forkhead box P3): Forkhead box protein P3
- KAT5 (lysine acetyltransferase 5): Histone acetyltransferase KAT5
- HDAC9 (histone deacetylase 9): Histone deacetylase 9

Complex: FOXP3-HDAC9-KAT5 complex
The forkhead family protein FOXP3 acts as a repressor of transcription and is both an essential and sufficient regulator of the development and function of regulatory T cells. Transcriptional repression by FOXP3 involves a histone acetyltransferase-deacetylase complex that includes histone acetyltransferase TIP60 (Tat-interactive protein, 60 kDa) and class II histone deacetylases HDAC7 and HDAC9. FOXP3 association with HDAC9 is antagonized by T cell stimulation and can be restored by the protein deacetylation inhibitor trichostatin A, indicating a complex dynamic aspect of T suppressor cell regulation. HDAC9 can function as a signal-responsive repressor independently of its HDAC catalytic domain (PMID: 17360565).
Synonyms: FOXP3-HDAC9-TIP60 complex
Functions: histone acetyltransferase activity; histone deacetylase activity; transcription repressor complex; histone acetyltransferase binding; histone deacetylase binding; regulatory T cell differentiation
